NAD(P)H dehydrogenase (quinone)
KEGG ortholog K19267
Symbol: qorB
EC: 1.6.5.2

Reactions catalysed
- Menaquinone + H+ + NADH <=> Menaquinol + NAD+ (R02964)
- Vitamin K + NADH + H+ <=> Reduced Vitamin K + NAD+ (R03643)
- Phylloquinone + NADH + H+ <=> Phylloquinol + NAD+ (R03816)

Pathways
- Ubiquinone and other terpenoid-quinone biosynthesis (map00130)
- Metabolic pathways (map01100)
- Biosynthesis of secondary metabolites (map01110)
- Biosynthesis of cofactors (map01240)

Functional classification
- Enzymes > 1. Oxidoreductases > 1.6  Acting on NADH or NADPH > 1.6.5  With a quinone or similar compound as acceptor > 1.6.5.2  NAD(P)H dehydrogenase (quinone)

Genes in model organisms
- Escherichia coli K-12 MG1655: qorB

Cross-references
- COG: COG0702
- GO: 0003955

References
- Kim IK et al. Crystal structure of a new type of NADPH-dependent quinone oxidoreductase (QOR2) from Escherichia coli. J Mol Biol 379:372-84 (2008) doi:10.1016/j.jmb.2008.04.003
